Reaction catalysed:
- [amino-group carrier protein]-C-terminal-gamma-(L-ornithyl)-L-glutamate + 2-oxoglutarate = [amino-group carrier protein]-C-terminal-gamma-(L-glutamyl-5-semialdehyde)-L-glutamate + L-glutamate
Rhea reactions: [amino-group carrier protein]-C-terminal-gamma-(L-ornithyl)-L-glutamate + 2-oxoglutarate = [amino-group carrier protein]-C-terminal-gamma-(L-glutamyl-5-semialdehyde)-L-glutamate + L-glutamate (RHEA:52672)
Cofactors recorded on its proteins: pyridoxal 5'-phosphate (9)
Pathways recorded on its proteins:
- Amino-acid biosynthesis; L-lysine biosynthesis via AAA pathway; L-lysine from L-alpha-aminoadipate (Thermus route) (9)
- Amino-acid biosynthesis; L-arginine biosynthesis (9)

Swiss-Prot proteins (9 in 9 organisms):
- Aeropyrum pernix (strain ATCC 700893 / DSM 11879 / JCM 9820 / NBRC 100138 / K1): lysJ (Q9YBY6)
- Pyrobaculum aerophilum (strain ATCC 51768 / DSM 7523 / JCM 9630 / CIP 104966 / NBRC 100827 / IM2): lysJ (Q8ZV07)
- Pyrococcus abyssi (strain GE5 / Orsay): lysJ (Q9V1I4)
- Pyrococcus furiosus (strain ATCC 43587 / DSM 3638 / JCM 8422 / Vc1): lysJ (Q8U0B4)
- Pyrococcus horikoshii (strain ATCC 700860 / DSM 12428 / JCM 9974 / NBRC 100139 / OT-3): lysJ (O59401)
- Saccharolobus solfataricus (strain ATCC 35092 / DSM 1617 / JCM 11322 / P2) (Sulfolobus solfataricus): lysJ (Q7SI94)
- Sulfolobus acidocaldarius (strain ATCC 33909 / DSM 639 / JCM 8929 / NBRC 15157 / NCIMB 11770): lysJ (Q4JAP8)
- Sulfurisphaera tokodaii (strain DSM 16993 / JCM 10545 / NBRC 100140 / 7) (Sulfolobus tokodaii): lysJ (Q976K0)
- Thermococcus kodakarensis (strain ATCC BAA-918 / JCM 12380 / KOD1) (Pyrococcus kodakaraensis (strain KOD1)): lysJ (Q5JFW3)

This is EC 2.6.1.124, [amino-group carrier protein]-gamma-(L-ornithyl)-L-glutamate aminotransferase.
Class: Transferases (EC 2.-.-.-) > Transferring nitrogenous groups (EC 2.6.-.-) > Transaminases (EC 2.6.1.-)
Comments:
- The enzyme participates in an L-arginine biosynthetic pathway that operates in certain species of archaea.
- In some cases the enzyme also catalyzes the activity of EC 2.6.1.118.
